# TLR4
Organism: Homo sapiens

Complexes listed under this subunit:
1. TLR4 x4 [PDB; PDB:2z66]
2. LY96-TLR4 toll-like receptor complex: TLR4 x2, LY96 x2 [ComplexPortal, PDB; PMID 19252480, 34180006, 14755292, 33576548; PDB:3FXI, PDB:8wta, PDB:3fxi, PDB:9j03, PDB:4g8a, PDB:4G8A, PDB:8wo1]